SynGO synapse annotation of APOE
GO-CAM causal activity model. Organism: Homo sapiens.
Rationale: Fig. 3: colocalization of ApoE with Synapsin I Fig. 4: biochemical fractionation confirms synaptic localization of ApoE, colocalization of ApoE with vGlut1 and Map2 NOTE: ApoE is a secreted proteins, therfore only synaptic cleft annotation is made. The colocalization with vGlut1 in synaptoneurosome showed in Fig.4 suggests that ApoE is localized at glutamatergic synapses.. Experimental description: Experiments with human brain tissue form buject with Alzheimer's disease or no cognitive deficits. These experiments are featured in Fig. 3 and Fig. 4 Literal M&M "Subjects Brains from human subjects with a diagnosis of Alzheimer's disease or no cognitive deficits were obtained through the Massachusetts Alzheimer's Disease Research Centre and Massachusetts General Hospital Neuropathology department."

Annotated activities:
1. activity of APOE [cell fractionation, confocal microscopy, immunodetection assay, qualitative western immunoblotting: PMID 22637583]
   occurs in: synaptic cleft (part of glutamatergic synapse (part of cerebral cortex)) [PMID 22637583]

Gene products: APOE